Dioxin degradation

ModelSEED model template for fungi. Each reaction is followed by the functional roles that bring it into a model.

NADH + O2 + H+ + 4-Chlorobiphenyl <=> NAD + cis-2,3-Dihydro-2,3-dihydroxy-4'-chlorobiphenyl (rxn03573; conditional)
  requires: biphenyl 2,3-dioxygenase (EC 1.14.12.18)
NAD + cis-2,3-Dihydro-2,3-dihydroxy-4'-chlorobiphenyl <=> NADH + H+ + 2,3-Dihydroxy-4'-chlorobiphenyl (rxn03556; conditional)
  requires: cis-2,3-dihydrobiphenyl-2,3-diol dehydrogenase (EC 1.3.1.56)
O2 + 2,3-Dihydroxy-4'-chlorobiphenyl <=> H+ + 2-Hydroxy-6-oxo-6-(4'-chlorophenyl)-hexa-2,4-dienoate (rxn03559; conditional)
  requires: biphenyl-2,3-diol 1,2-dioxygenase (EC 1.13.11.39)
H2O + 2-Hydroxy-6-oxo-6-(4'-chlorophenyl)-hexa-2,4-dienoate <=> H+ + Oxopent-4-enoate + 4-Chlorobenzoate (rxn03660; conditional)
NADPH + O2 + H+ + 4-Chlorobiphenyl <=> NADP + cis-2,3-Dihydro-2,3-dihydroxy-4'-chlorobiphenyl (rxn03574; conditional)
  requires: biphenyl 2,3-dioxygenase (EC 1.14.12.18)
NADH + O2 + H+ + Biphenyl <=> NAD + cis-2,3-Dihydro-2,3-dihydroxybiphenyl (rxn03575; conditional)
  requires: biphenyl 2,3-dioxygenase (EC 1.14.12.18)
NAD + cis-2,3-Dihydro-2,3-dihydroxybiphenyl <=> NADH + H+ + 3-Phenylcatechol (rxn03554; conditional)
  requires: cis-2,3-dihydrobiphenyl-2,3-diol dehydrogenase (EC 1.3.1.56)
O2 + 3-Phenylcatechol <=> H+ + 2,6-Dioxo-6-phenylhexa-3-enoate (rxn02478; conditional)
  requires: biphenyl-2,3-diol 1,2-dioxygenase (EC 1.13.11.39)
H2O + 2,6-Dioxo-6-phenylhexa-3-enoate <=> H+ + Benzoate + Oxopent-4-enoate (rxn01898; conditional)
NADPH + O2 + H+ + Biphenyl <=> NADP + cis-2,3-Dihydro-2,3-dihydroxybiphenyl (rxn03576; conditional)
  requires: biphenyl 2,3-dioxygenase (EC 1.14.12.18)
NADH + O2 + H+ + Carbazole <=> NAD + 2'-Aminobiphenyl-2,3-diol (rxn03714; conditional)
O2 + 2'-Aminobiphenyl-2,3-diol <=> H+ + 2-Hydroxy-6-oxo-(2'-aminophenyl)-hexa-2,4-dienoate (rxn03715; gapfilling)
H2O + 2-Hydroxy-6-oxo-(2'-aminophenyl)-hexa-2,4-dienoate <=> H+ + Anthranilate + Oxopent-4-enoate (rxn03666; conditional)
NADH + O2 + H+ + Dibenzofuran <=> NAD + 2,2',3-Trihydroxybiphenyl (rxn03734; conditional)
O2 + 2,2',3-Trihydroxybiphenyl <=> H+ + 2-Hydroxy-6-oxo-6-(2-hydroxyphenyl)-hexa-2,4-dienoate (rxn03711; gapfilling)
H2O + 2-Hydroxy-6-oxo-6-(2-hydroxyphenyl)-hexa-2,4-dienoate <=> H+ + Oxopent-4-enoate + SALC (rxn03661; conditional)
NADH + O2 + H+ + Dibenzo-p-dioxin <=> NAD + 2,2',3-Trihydroxydiphenylether (rxn03739; conditional)
O2 + 2,2',3-Trihydroxydiphenylether <=> H+ + 2-Hydroxy-6-oxo-6-(2-hydroxyphenoxy)-hexa-2,4-dienoate (rxn03713; gapfilling)
H2O + 2-Hydroxy-6-oxo-6-(2-hydroxyphenoxy)-hexa-2,4-dienoate <=> H+ + Catechol + 2-Hydroxymuconate (rxn03662; conditional)